Polypeptide chain elongation in Rickettsia typhi (strain ATCC VR-144 / Wilmington)

Class: Protein biosynthesis

Member: Elongation factor P, gene efp (RT0230), UniProt Q68XD1
  Location: Cytoplasm
  Function: Involved in peptide bond synthesis. Stimulates efficient translation and peptide-bond synthesis on native or reconstituted 70S ribosomes in vitro. Probably functions indirectly by altering the affinity of the ribosome for aminoacyl-tRNA, thus increasing their reactivity as acceptors for peptidyl transferase.
  Evidence for the pathway: by sequence model
